# hsa-miR-486-5p

Organism: Homo sapiens
Source: DIANA-TarBase

Experimentally supported targets (96):
ACBD3 ANKRD36C ARL6IP6 ASAP2 BIRC6 BNIP3L BTBD7 BTN3A3 C2CD5 CARMIL1 CCDC117 CCDC198 CDC23 CHAC1 CLIP1 COLGALT1 CREBL2 DDX42 DELE1 E2F7 EEA1 EMP1 ENDOD1 ENSG00000244291 ETFBKMT
GABRB3 GLIPR1 GOLIM4 GXYLT1 HIPK1 ITGB8 JMJD1C KCNAB2 KIF5B KIFC3 KMT2A LRRFIP1 MAP1B MAP3K21 MAPK14 MARF1 MKNK2 MSH6 MTMR10 MTR NCALD NCBP1 NCOA2 NF1 NPC1
NR3C1 PCLO PCNX4 PDXDC1 PEX19 PHIP PLAGL2 PLEKHF2 PRRC2C PTEN PWWP2A PYCR2 RAB5A RBM12B RIPOR1 RNF187 RPS6KB1 RSRC2 SAMD9L SEC63 SERPINB1 SIN3A SIRT1 SLAIN2 SMC2
SPHK2 SYPL1 SYT16 TAB2 TASOR2 TBCD TERF2 TFAM THAP6 TRAPPC9 TTK UHMK1 USP40 VASH2 ZBTB9 ZC3H14 ZNF100 ZNF233 ZNF275 ZNF600 ZSCAN21
